Organism: Escherichia coli
Category: Metabolite Pathway / Metabolic

Summary
The sulfur metabolism pathway starts in three possible ways. The first is the uptake of sulfate through an active transport reaction via a sulfate transport system containing an ATP-binding protein which hydrolyses ATP. Sulfate is converted by the sulfate adenylyltransferase enzymatic complex to adenosine phosphosulfate through the addition of adenine from a molecule of ATP, along with one phosphate group. Adenosine phosphosulfate is further converted to phoaphoadenosine phosphosulfate through an ATP hydrolysis and dehydrogenation reaction by the adenylyl-sulfate kinase. Phoaphoadenosine phosphosulfate is finally dehydrogenated and converted to sulfite by phosphoadenosine phosphosulfate reductase. This reaction requires magnesium, and adenosine 3',5'-diphosphate is the bi-product. A thioredoxin is also oxidized. Sulfite can also be produced from the dehydrogenation of cyanide along with the conversion of thiosulfate to thiocyanate by the thiosulfate sulfurtransferase enzymatic complex. Sulfite next undergoes a series of reactions that lead to the production of pyruvic acid, which is a precursor for pathways such as gluconeogenesis. The first reaction in this series is the conversion of sulfite to hydrogen sulfide through hygrogenation and the deoxygenation of sulfite to form a water molecule. The reaction is catalyzed by the sulfite reductase [NADPH] flavoprotein alpha and beta components. Siroheme, 4Fe-4S, flavin mononucleotide, and FAD function as cofactors or prosthetic groups. Hydrogen sulfide next undergoes dehydrogenation in a reversible reaction to form L-Cysteine and acetic acid, via the cysteine synthase complex and the coenzyme pyridoxal 5'-phosphate. L-Cysteine is dehydrogenated and converted to 2-aminoacrylic acid (a bronsted acid) and hydrogen sulfide(which may be reused) by a larger enzymatic complex composed of cysteine synthase A/B, protein malY, cystathionine-β-lyase, and tryptophanase, along with the coenzyme pyridoxal 5'-phosphate. 2-aminoacrylic acid isomerizes to 2-iminopropanoate, which along with a water molecule and a hydrogen ion is lastly converted to pyruvic acid and ammonium in a spontaneous fashion. The second possible initial starting point for sulfur metabolism is the import of taurine(an alternate sulfur source) into the cytoplasm via the taurine ABC transporter complex. Taurine, oxoglutaric acid, and oxygen are converted to sulfite by the alpha-ketoglutarate-dependent taurine dioxygenase. Carbon dioxide, succinic acid, and aminoacetaldehyde are bi-products of this reaction. Sulfite next enters pyruvic acid synthesis as already described. The third variant of sulfur metabolism starts with the import of an alkyl sulfate, in this case 1-butanesulfonate, into the cytoplasm via an aliphatic sulfonate ABC transporter complex which hydrolyses ATP. 1-butanesulfonate is dehydrogenated and along with oxygen is converted to sulfite and betaine aldehyde by the FMNH2-dependent alkanesulfonate monooxygenase enzyme. Water and flavin mononucleotide(which is used in a subsequent reaction as a prosthetic group) are also produced. Sulfite is next converted to pyruvic acid by the process already described.

Proteins
Taurine import ATP-binding protein TauB (tauB, Q47538); Alpha-ketoglutarate-dependent taurine dioxygenase (tauD, P37610); Sulfite reductase [NADPH] flavoprotein alpha-component (cysJ, P38038); Cysteine synthase B (cysM, P16703); Sulfate/thiosulfate import ATP-binding protein cysA (cysA, P16676); Phosphoadenosine phosphosulfate reductase (cysH, P17854); Sulfite reductase [NADPH] hemoprotein beta-component (cysI, P17846); Thiosulfate sulfurtransferase glpE (glpE, P0A6V5); Aliphatic sulfonates import ATP-binding protein SsuB (ssuB, P0AAI1); Sulfate adenylyltransferase subunit 2 (cysD, P21156); Taurine-binding periplasmic protein (tauA, Q47537); Thiosulfate sulfurtransferase PspE (pspE, P23857); Cysteine synthase A (cysK, P0ABK5); Putative aliphatic sulfonates transport permease protein ssuC (ssuC, P75851); Sulfate transport system permease protein cysW (cysW, P0AEB0); Tryptophanase (tnaA, P0A853); Taurine transport system permease protein tauC (tauC, Q47539); Sulfate-binding protein (sbp, P0AG78); Putative aliphatic sulfonates-binding protein (ssuA, P75853); Cystathionine beta-lyase metC (metC, P06721); Sulfate transport system permease protein cysT (cysU, P16701); Alkanesulfonate monooxygenase (ssuD, P80645); Adenylyl-sulfate kinase (cysC, P0A6J1); 3-mercaptopyruvate sulfurtransferase (sseA, P31142); 3'(2'),5'-bisphosphate nucleotidase cysQ (cysQ, P22255); Inner membrane protein YgaP (ygaP, P55734); Protein malY (malY, P23256); Sulfate adenylyltransferase subunit 1 (cysN, P23845)

Metabolites
2-Aminoacrylic acid; 2-iminopropanoate; Acetic acid; Adenosine 3',5'-diphosphate; Adenosine diphosphate; Adenosine phosphosulfate; Adenosine triphosphate; Aminoacetaldehyde; Ammonium; Betaine aldehyde; Carbon dioxide; Cyanide; FMNH2; Flavin Mononucleotide; Hydrogen Ion; Hydrogen sulfide; L-Cysteine; NADP; NADPH; O-Acetylserine; Oxoglutaric acid; Oxygen; Phosphate; Phosphoadenosine phosphosulfate; Pyrophosphate; Pyruvic acid; Succinic acid; Sulfate; Sulfite; Taurine; Thiocyanate; Thiosulfate; Water; methanesulfonate; oxidized thioredoxin; reduced thioredoxin

Steps
1. Transport: Taurine [Periplasmic Space] => Taurine [Cytosol]; transporter: taurine ABC transporter (tauA, tauB, tauC)
2. Taurine + Oxoglutaric acid + Oxygen => Succinic acid + Sulfite + Hydrogen Ion + Carbon dioxide + Aminoacetaldehyde; catalyst: Alpha-ketoglutarate-dependent taurine dioxygenase (tauD); EC 1.14.11.17
3. Sulfite + 5 Hydrogen Ion + 3 NADPH => 3 Water + Hydrogen sulfide + NADP; catalyst: sulfite reductase (cysI, cysJ); EC 1.8.1.2
4. Hydrogen sulfide + O-Acetylserine <=> Hydrogen Ion + L-Cysteine + Acetic acid; catalyst: O-acetylserine sulfhydrylase A (cysK), cysteine synthase B (cysM); EC 2.5.1.47
5. L-Cysteine => Hydrogen sulfide + Hydrogen Ion + 2-Aminoacrylic acid; catalyst: O-acetylserine sulfhydrylase A (cysK), cystathionine-β-lyase / L-cysteine desulfhydrase (metC), bifunctional β-cystathionase, PLP-dependent and regulator of maltose regulon (malY), cysteine synthase B (cysM), tryptophanase / L-cysteine desulfhydrase (tnaA)
6. 2-Aminoacrylic acid => 2-iminopropanoate; spontaneous
7. Water + 2-iminopropanoate + Hydrogen Ion => Ammonium + Pyruvic acid; spontaneous
8. Adenosine triphosphate [Cytosol] + Water [Cytosol] + methanesulfonate [Periplasmic Space] => Adenosine diphosphate [Cytosol] + Phosphate [Cytosol] + Hydrogen Ion [Cytosol] + methanesulfonate [Cytosol]; catalyst: aliphatic sulfonate ABC transporter (ssuB, ssuC, ssuA) in Inner Membrane
9. FMNH2 + Oxygen + methanesulfonate => Sulfite + Water + Hydrogen Ion + Flavin Mononucleotide + Betaine aldehyde; catalyst: alkanesulfonate monooxygenase, FMNH2-dependent (ssuD); EC 1.14.14.5
10. Adenosine triphosphate [Cytosol] + Water [Cytosol] + Sulfate [Periplasmic Space] => Adenosine diphosphate [Cytosol] + Phosphate [Cytosol] + Hydrogen Ion [Cytosol] + Sulfate [Cytosol]; catalyst: sulfate / thiosulfate / selenate / selenite ABC transporter CysAUWSbp (cysU, sbp, cysA, cysW) in Inner Membrane
11. Hydrogen Ion + Sulfate + Adenosine triphosphate => Adenosine phosphosulfate + Pyrophosphate; catalyst: sulfate adenylyltransferase (cysD, cysN); EC 2.7.7.4
12. Adenosine phosphosulfate + Adenosine triphosphate => Adenosine diphosphate + Hydrogen Ion + Phosphoadenosine phosphosulfate; catalyst: adenylylsulfate kinase (cysC); EC 2.7.1.25
13. Water + Phosphoadenosine phosphosulfate <=> Adenosine phosphosulfate + Phosphate; catalyst: 3'(2'),5'-bisphosphate nucleotidase cysQ (cysQ); EC 3.1.3.7
14. reduced thioredoxin + Phosphoadenosine phosphosulfate => Sulfite + oxidized thioredoxin + Hydrogen Ion + Adenosine 3',5'-diphosphate; catalyst: 3'-phospho-adenylylsulfate reductase (cysH); EC 1.8.4.8
15. Cyanide + Thiosulfate => Thiocyanate + Sulfite + Hydrogen Ion; catalyst: thiosulfate sulfurtransferase (ygaP, sseA, glpE, pspE); EC 2.8.1.1

Linked pathways
Glycolysis and Pyruvate Dehydrogenase (SMP0000807)

References
PMID 8117661, PMID 2185135, PMID 1316900, PMID 9278503, PMID 16738553, PMID 1332767, PMID 1729235, PMID 7493934, PMID 1856684, PMID 2005873, PMID 2670946, PMID 8808933, PMID 8955387

Pathway: Sulfur Metabolism (Methanesulfonate) (SMP0000944, PW000927)